ECF sigma factor probable sigma-70 factor, ECF subfamily (PA1363)

Organism: Pseudomonas aeruginosa PAO1
Location: Cytoplasmic
General function: DNA-templated transcription, initiation, regulation of transcription, DNA-templated, regulation of iron ion transport
Specific function: sequence-specific DNA binding transcription factor activity, sigma factor activity, DNA binding